9-carboxy-3-oxononanoyl-coa (cpd16606) in ModelSEED biochemistry

Formed in:
- NAD + 9-carboxy-3-hydroxynonanoyl-coa <=> NADH + 9-carboxy-3-oxononanoyl-coa (rxn12251)
Consumed in:
- CoA + 9-carboxy-3-oxononanoyl-coa <=> Acetyl-CoA + 7-carboxyheptanoyl-coa (rxn12252)